YIF1 (SGD:S000005207)
GO-CAM causal activity model. Organism: Saccharomyces cerevisiae S288C.

Annotated activities:
- YIF1 acts in endoplasmic reticulum to Golgi vesicle-mediated transport [PMID 10970842]
- YIF1 has no recorded molecular function [GO_REF:0000015]
Other statements:
- YIF1 (located in COPII-coated ER to Golgi transport vesicle) [PMID 11157978]
- YIF1 (located in Golgi membrane) [PMID 10970842]
- YIF1 (located in endoplasmic reticulum membrane) [PMID 15659647]